LAD1: innate immunity interactions
Curated in InnateDB. Organism: Homo sapiens.

RNF2 interacts with LAD1 (physical association). anti bait coimmunoprecipitation, epithelial cell, prostate gland, PMID 24457600; affinity chromatography technology, PMID 24457600